# PdxR3 regulon

Organism: Enterobacter sp. 638
Source: RegPrecise 3
Regulator type: Transcription factor
Size: 1 genes in 1 operons
Method: comparative genomics reconstruction; positions are relative to the first gene's start codon

Regulated operons:
- COG2364. Site: CAGTCCACTAT-(4)-AAACTGGACAT-(7)-AGGTCCATTTC at -81 (score 14). Genes: COG2364 (Ent638_0926): Putative integral membrane protein.

Biological process: Pyridoxine biosynthesis
Regulator family: GntR/MocR
Regulator locus tag: Ent638_0925
Regulog: PdxR3 - Enterobacteriales
